MNXR189363: Progesterone,hydrogen-donor:oxygen oxidoreductase (hydroxylating)

Reaction: AH2 + progesterone + O2 = A + testosterone acetate + H2O
Not balanced or not checked.
Compounds:
- AH2 (MNXM1102421; seedM:cpd11610)
- progesterone (MNXM730474; chebi:17026), C21H30O2, charge 0, SMILES CC(=O)[C@H]1CC[C@H]2[C@@H]3CCC4=CC(=O)CC[C@]4(C)[C@H]3CC[C@]12C
- O2 (MNXM735438; chebi:15379), O2, charge 0, SMILES O=O
- A (MNXM35; chebi:13193), H4*, charge 0, SMILES [H][*]([H])([H])[H]
- testosterone acetate (MNXM732788; chebi:16524), C21H30O3, charge 0, SMILES CC(=O)O[C@H]1CC[C@H]2[C@@H]3CCC4=CC(=O)CC[C@]4(C)[C@H]3CC[C@]12C
- H2O (WATER; mnx:WATER), H2O, charge 0, SMILES [H]O[H]
EC numbers: 1.14.99.4 (progesterone monooxygenase)

The same reaction in each source database:
- ModelSEED rxn06129 (Progesterone,hydrogen-donor:oxygen oxidoreductase (hydroxylating); R02212): O2 + Progesterone + AH2 = H2O + Testosterone acetate + A
